Organism: Homo sapiens
Source: miRTarBase
Content: experimentally tested microRNA to target interactions; genes are those of the organism named

Weak evidence from HITS-CLIP, PMID 19536157 (1):
TLL2

Weak evidence from HITS-CLIP, PMID 23313552 (3):
C5orf15, CAMK2N1, CRTC3

Weak evidence from HITS-CLIP, PMID 23824327 (14):
- ZFP82 (ZFP82 zinc finger protein)
- ATXN3L (ataxin 3 like)
- WDR26 (WD repeat domain 26)
- ZNF582 (zinc finger protein 582)
- MVK (mevalonate kinase)
- LEAP2 (liver enriched antimicrobial peptide 2)
- SIGLEC9 (sialic acid binding Ig like lectin 9)
- NOM1 (nucleolar protein with MIF4G domain 1)
- YY2 (YY2 transcription factor)
- ABCC9 (ATP binding cassette subfamily C member 9)
- LAMTOR3 (late endosomal/lysosomal adaptor, MAPK and MTOR activator 3)
- PDPN (podoplanin)
- PDGFA (platelet derived growth factor subunit A)
- ZNF699 (zinc finger protein 699)

Weak evidence from HITS-CLIP, PMID 27418678 (6):
TMEM151A, LPIN1, NFATC2, ZFP14, MDM4, LACTB

Weak evidence from HITS-CLIP, PMID 28735896 (1):
- COPS7B (COP9 signalosome subunit 7B)

Weak evidence from PAR-CLIP, PMID 20371350 (5):
SIX1, CORO1C, TXNIP, KLHL15, KCNB1

Weak evidence from PAR-CLIP, PMID 21572407 (9):
CBX5, CEP55, FEM1B, MRPL58, MYLIP, NUFIP2, ROBO2, SRP9, TP53RK

Weak evidence from PAR-CLIP, PMID 22012620 (11):
AGPAT5, HAS3, HEPHL1, IGBP1, LRP6, NDFIP2, NR2E1, PTGER3, QSER1, TMEM41B, ZNF257

Weak evidence from PAR-CLIP, PMID 22100165 (5):
- ABHD2 (abhydrolase domain containing 2, acylglycerol lipase)
- NPHP3 (nephrocystin 3)
- VNN3P (vanin 3, pseudogene)
- LMBRD2 (LMBR1 domain containing 2)
- ZNF772 (zinc finger protein 772)

Weak evidence from PAR-CLIP, PMID 22291592 (3):
SEC63, SCO1, PTCHD4

Weak evidence from PAR-CLIP, PMID 23446348 (1):
- HAUS3 (HAUS augmin like complex subunit 3)

Weak evidence from PAR-CLIP, PMID 23592263 (1):
- ASH1L (ASH1 like histone lysine methyltransferase)

Weak evidence from PAR-CLIP, PMID 26701625 (2):
RBCK1, ATXN7L3

Weak evidence from PAR-CLIP, PMID 27292025 (2):
ANKMY1, GCFC2

microRNA: hsa-miR-514b-3p
